Regulon: Cobalamin regulon
Organism: Burkholderia cepacia AMMD
Source: RegPrecise 3
Regulator type: RNA regulatory element
Size: 15 genes in 5 operons
Method: comparative genomics reconstruction; positions are relative to the first gene's start codon
Biological process: Cobalamin biosynthesis
Effector: Adenosylcobalamin
Regulator family: RF00174
Regulog: Cobalamin - Burkholderia

Regulated operons:
- btuB1. Element: TACGCTTGCGCGCTG... at -402 (score 113.2). Genes: btuB1 (Bamb_3886): Outer membrane vitamin B12 receptor BtuB.
- cobG-cbiC-cbiL-cbiGH. Element: CTACGGCCGTTCGTT... at -299 (score 95.1). Genes: cobG (Bamb_1574): Cobalamin biosynthesis protein CobG; cbiC (Bamb_1573): Cobalt-precorrin-8x methylmutase (EC 5.4.1.2); cbiL (Bamb_1572): Cobalt-precorrin-2 C20-methyltransferase (EC 2.1.1.130); cbiGH (Bamb_1571): Cobalamin biosynthesis protein CbiG / Cobalt-precorrin-3b C17-methyltransferase.
- bglu_2g19320-cbtA. Element: CGGGCCTTCAACACG... at -177 (score 37.2). Genes: bglu_2g19320 (Bamb_4649): hypothetical protein; cbtA (Bamb_4648): Predicted cobalt transporter CbtA.
- cobW-cobN-chlI-chlD. Element: ACACTCGCACGCGTT... at -595 (score 37). Genes: cobW (Bamb_1556): CobW GTPase involved in cobalt insertion for B12 biosynthesis; cobN (Bamb_1557): CobN component of cobalt chelatase involved in B12 biosynthesis; chlI (Bamb_1558): ChlI component of cobalt chelatase involved in B12 biosynthesis; chlD (Bamb_1559): ChlD component of cobalt chelatase involved in B12 biosynthesis.
- cysG-cbiG-btuR-cbiA. Element: TATCGTATGCGCCGC... at -272 (score 33.8). Genes: cysG (Bamb_1554): Uroporphyrinogen-III methyltransferase (EC 2.1.1.107); cbiG (Bamb_1553): Cobalamin biosynthesis protein CbiG; btuR (Bamb_1552): Cob(I)alamin adenosyltransferase (EC 2.5.1.17); cbiA (Bamb_1551): Cobyrinic acid A,C-diamide synthase.
